Target: BRD1+BRPF1+ING5+KAT6A
Organism: Homo sapiens
Identifier: complex of O95696_P55201_Q8WYH8_Q92794

Regulation collected from pathway and interaction resources:
1. Binding partners, no direction known: MCM2+MCM3+MCM4+MCM5+MCM6+MCM7 [SPIKE; PMID 16387653]

Intercellular roles and location: intracellular